RPS10P7 (Homo sapiens): relations recorded in Comparative Toxicogenomics Database

RPS10P7 is affected by N,N-diethyl-m-toluamide [PMID 28991164]; aristolochic acid A [PMID 33212167]; benzo[a]pyrene [PMID 27901495]; cisplatin [PMID 27392435]; fipronil [PMID 28991164]; sodium arsenite [PMID 34032870]; sunitinib [PMID 31533062].